MNXR202491: reaction in the MetaNetX namespace

Reaction: hydrogencarbonate + NADH + propanoyl-CoA + H(+) = (R)-2-methyl-3-oxopropanoate + CoA + NAD(+) + H2O
Mass and charge balanced.
Compounds:
- hydrogencarbonate (MNXM1094693; chebi:17544), CHO3, charge -1, SMILES [H]OC(=O)[O-]
- NADH (MNXM10; chebi:57945), C21H27N7O14P2, charge -2, SMILES NC(=O)C1=CN([C@@H]2O[C@H](COP(=O)([O-])OP(=O)([O-])OC[C@H]3O[C@@H](N4C=NC5=C4N=CN=C5N)[C@H](O)[C@@H]3O)[C@@H](O)[C@H]2O)C=CC1
- propanoyl-CoA (MNXM1364266; chebi:57392), C24H36N7O17P3S, charge -4, SMILES CCC(=O)SCCNC(=O)CCNC(=O)[C@H](O)C(C)(C)COP(=O)([O-])OP(=O)([O-])OC[C@H]1O[C@@H](N2C=NC3=C2N=CN=C3N)[C@H](O)[C@@H]1OP(=O)([O-])[O-]
- H(+) (MNXM1; mnx:PROTON), H, charge 1, SMILES [H+]
- (R)-2-methyl-3-oxopropanoate (MNXM13749; chebi:141212), C4H5O3, charge -1, SMILES C[C@H](C=O)C(=O)[O-]
- CoA (MNXM727276; chebi:57287), C21H32N7O16P3S, charge -4, SMILES CC(C)(COP(=O)([O-])OP(=O)([O-])OC[C@H]1O[C@@H](N2C=NC3=C2N=CN=C3N)[C@H](O)[C@@H]1OP(=O)([O-])[O-])[C@@H](O)C(=O)NCCC(=O)NCCS
- NAD(+) (MNXM8; chebi:57540), C21H26N7O14P2, charge -1, SMILES NC(=O)C1=CC=C[N+]([C@@H]2O[C@H](COP(=O)([O-])OP(=O)([O-])OC[C@H]3O[C@@H](N4C=NC5=C4N=CN=C5N)[C@H](O)[C@@H]3O)[C@@H](O)[C@H]2O)=C1
- H2O (WATER; mnx:WATER), H2O, charge 0, SMILES [H]O[H]

The same reaction in each source database:
- Rhea 76623: (R)-2-methyl-3-oxopropanoate + NAD(+) + CoA + H2O = propanoyl-CoA + hydrogencarbonate + NADH + H(+)
